HAMP: pathway-derived functional interactions
Reactome functional interaction network. Organism: Homo sapiens.

HAMP is acted on by [expression control] E2F6, EGR1, EP300, GABPA, GATA1, GATA2, HDAC2, HEY1, JUN, JUND, MAX, MYC, REST, RXRA, SPI1, TAF1, TAL1, YY1.